Sulfadiazine (cpd04819) in ModelSEED biochemistry

formula C10H10N4O2S, charge 0, mass 249.0; SMILES Nc1ccc(S(=O)(=O)Nc2ncccn2)cc1; InChIKey SEEPANYCNGTZFQ-UHFFFAOYSA-N

KEGG C07658; MetaCyc CPD-20940

Formed in:
- Sulfadiazine [inside] <=> Sulfadiazine [outside] (rxn44197)
- 2 H+ [outside] + Sulfadiazine [inside] <=> 2 H+ [inside] + Sulfadiazine [outside] (rxn47173)
- H+ [outside] + Sulfadiazine [outside] <=> H+ [inside] + Sulfadiazine [outside] (rxn60758)